Regulon: AT4G32980 regulon
Species: Arabidopsis thaliana
Database: ATRM (Arabidopsis Transcriptional Regulatory Map)
Regulator gene: homeobox protein ATH1

Activated targets (2):
- CUC1 (AT3G15170), NAC (No Apical Meristem) domain transcriptional regulator superfamily protein: PMID 18757555
- FLC (AT5G10140), K-box region and MADS-box transcription factor family protein: PMID 17908157
